A drug

[Properties]
  Formula: C18H25NO
  Exact mass: 271.1936
  Mol weight: 271.40

[Efficacy]
  Analgesic (narcotic), Opioid receptor agonist

[Targets]
  OPRM1

[Pathways of the targets]
  Neuroactive ligand-receptor interaction (hsa04080)

[Class]
  Neuropsychiatric agent
  DG01564  Opioid receptor agonist
  DG01563  mu-Opioid receptor agonist
  Analgesic
  DG01984  Opioid analgesics

The drug described above: Levomethorphan (INN)
KEGG drug D12696

[Classification]
  Drug groups > Neuropsychiatric agent > DG01564  Opioid receptor agonist > DG01563  mu-Opioid receptor agonist
  Drug groups > Analgesic > DG01984  Opioid analgesics
  Target-based classification of drugs > G Protein-coupled receptors > Rhodopsin family > Opioid > OPRM1
  Narcotics and psychotropics in Japan [br08308.html] > Narcotics by Control Act Article 2 Table 1 (76 substances)

[Cross-references]
  CAS: 125-70-2
  PubChem: 497621109
